A KEGG ortholog group

[Reactions catalysed]
- Geranyl diphosphate + H2O <=> (-)-alpha-Terpineol + Diphosphate (R06421)

[Pathways]
- Monoterpenoid biosynthesis (map00902)
- Metabolic pathways (map01100)
- Biosynthesis of secondary metabolites (map01110)

[Functional classification]
- Enzymes > 4. Lyases > 4.2  Carbon-oxygen lyases > 4.2.3  Acting on phosphates > 4.2.3.111  this ortholog

Name of this ortholog: (-)-alpha-terpineol synthase
KEGG ortholog K18108
EC: 4.2.3.111

[References]
- Martin DM and Bohlmann J. Identification of Vitis vinifera (-)-alpha-terpineol synthase by in silico screening of full-length cDNA ESTs and functional characterization of recombinant terpene synthase. Phytochemistry 65:1223-9 (2004) doi:10.1016/j.phytochem.2004.03.018
